Regulator: PRKAA2
Type: protein
Organism: Homo sapiens
Identifier: P54646
Protein name: 5'-AMP-activated protein kinase catalytic subunit alpha-2

Targets:
PRKAA2 is a component of AMPK (complex). PMID 16054041
PRKAA2 up-regulates the activity of EEF2K by phosphorylation at Ser398. PMID 14709557
PRKAA2 up-regulates Gbeta (protein family) by phosphorylation; acting in AMPK. PMID 20647423
PRKAA2 up-regulates IKBKB by phosphorylation at Ser181, Ser177; target in IKK-complex. PMID 21673972
PRKAA2 up-regulates IKK-complex (complex) by phosphorylation. PMID 21673972
PRKAA2 up-regulates INSR by phosphorylation; acting in AMPK. PMID 22207502
PRKAA2 up-regulates the activity of PDHA1 by phosphorylation at Ser295, Ser314. PMID 33022274
PRKAA2 up-regulates the activity of PFKFB2 by phosphorylation at Ser466. PMID 11069105
PRKAA2 up-regulates PLD1 by phosphorylation at Ser505; acting in AMPK. PMID 20231899
PRKAA2 up-regulates the activity of TFAP2A by phosphorylation at Ser219. PMID 22561688
PRKAA2 up-regulates TSC1 by phosphorylation; acting in AMPK. PMID 14651849
PRKAA2 up-regulates TSC2 by phosphorylation at Ser1387; acting in AMPK. PMID 16959574
PRKAA2 up-regulates ULK1 by phosphorylation at Ser317, Ser638, Ser556; acting in AMPK. PMID 21205641, PMID 19584320
PRKAA2 down-regulates ACACA by phosphorylation at Ser80; acting in AMPK. PMID 12015362
PRKAA2 down-regulates the activity of ACACB by phosphorylation at Ser222. PMID 9148944, PMID 14613924
PRKAA2 down-regulates BAIAP2 by phosphorylation at Ser366; acting in AMPK. PMID 22137581, PMID 19933840
PRKAA2 down-regulates CRTC2 by phosphorylation at Ser171; acting in AMPK. PMID 20577053, PMID 16308421, PMID 16148943
PRKAA2 destabilizes DUSP1 by phosphorylation at Ser334. PMID 25799226
PRKAA2 down-regulates the activity of EEF2K by phosphorylation at Ser366, Ser78. PMID 14709557
PRKAA2 down-regulates the activity of HAS2 by phosphorylation at Thr110. PMID 21228273
PRKAA2 down-regulates the activity of HIPK2 by phosphorylation at Thr119, Ser121, Thr1116. PMID 23871434
PRKAA2 destabilizes HNF4A by phosphorylation at Ser313. PMID 12740371
PRKAA2 down-regulates PPP1R12C by phosphorylation at Ser452; acting in AMPK. PMID 22137581
PRKAA2 destabilizes PROX1 by phosphorylation at Ser79. PMID 36433955
PRKAA2 down-regulates RPTOR by phosphorylation at Ser722; target in mTORC1. PMID 18439900
PRKAA2 down-regulates the activity of RPTOR by phosphorylation at Ser792; acting in AMPK; target in mTORC1. PMID 18439900
PRKAA2 down-regulates SREBF1 by phosphorylation at Ser396; acting in AMPK. PMID 21459323
PRKAA2 down-regulates VASP by phosphorylation at Thr278, Ser322; acting in AMPK. PMID 17082196, PMID 21945940
PRKAA2 acts, with unknown effect, on CDC27 by phosphorylation at Ser379; acting in AMPK. PMID 22137581
PRKAA2 acts, with unknown effect, on PAK2 by phosphorylation at Ser20; acting in AMPK. PMID 22137581